Text mining of the figure suggests these Homo sapiens genes: CXCL3, CXCL12, CXCL6, CD40, CXCL1, AP1S2, CXCL14, CXCL10, CXCL11, CXCL5, CD40LG, CXCL2, CXCL9, PF4, PPBP, CXCL8, CXCL13

Caption: Pleiotropic effects resulting from the interaction of activated CD40L+ T cells, activated CD40L+ platelets, or soluble CD40L with immune and non-immune cells. Engagement of CD40 on B cells leads to antibody production whereas a much wider range of effects are induced in monocytes, macrophages, and dendritic cells activated through the CD40 pathway. Some of these include production of cytokines, chemokines, cyclooxygenases (COX), prostaglandins (PGs), metalloproteinases (MMPs), and nitric oxide (NO), upregulation of cell adhesion molecules (CAMs), and modulation of apoptosis. Activation of non-immune cells through the CD40 pathway induces a spectrum of effects similar to those observed in monocytic cells.
Paper: The CD40/CD40L costimulatory pathway in inflammatory bowel disease. S Danese, et al. Gut. 2004 Jul;53(7):1035-1043. PMC1774101, F2
Pathway figure: Pleiotropic effects resulting from the interaction of activated CD40L+ T cells, activated CD40L+ platelets, or soluble CD40L with immune and non-immune cells
